TBK1
Rattus norvegicus, iPTMnet

Note: the organism is that of the substrates

Substrates (phosphorylation sites) (1):
- Akt1 (AKT serine/threonine kinase 1): S473 (UniProt); PMID 10400692
